Organism: Homo sapiens

Regulation collected from pathway and interaction resources:
ATM (Serine-protein kinase ATM) acts on [this gene product] [SPIKE; PMID 17525332]
Signalling regulators without a cited paper, each acts on [this gene product]: CDK1 [HPRD, PhosphoSite, iPTMnet]; MAP3K7, PRKAA1 [PhosphoSite]
AR (Androgen receptor) regulates transcription of [this gene product] [HTRIdb; PMID 20610535]
Phosphorylation at Ser902 by PRKAA1 [PhosphoSite]
Phosphorylation at Ser950 by CDK1 [PhosphoSite]
Phosphorylation at Ser977 by CDK1 [HPRD, PhosphoSite]
Phosphorylation at Ser1012 by MAP3K7 [PhosphoSite]
Phosphorylation at Thr1013 by MAP3K7 [PhosphoSite]
Binding partners, no direction known: CSNK1D [HINT, IntAct; PMID 32707033, 33961781, 35271311]; YWHAB [DOMINO, HINT, HPRD, IntAct, SPIKE; PMID 15324660, 17353931, 24255178, 33961781, 35271311, 17145710]; YWHAZ [HINT, SPIKE; PMID 15161933, 35271311]

Intercellular roles and location: intracellular

Target: GAPVD1
Identifier: Q14C86
Protein name: GTPase-activating protein and VPS9 domain-containing protein 1